EC 3.1.4.4: phospholipase D (BRENDA) (part 10 of 23)

Inhibitors (-) (continued):
- white and red light exposure inhibit enzyme activity in etiolated seedling, far-red light eliminates red-light-induced decrease in activity; Avena sativa [Kabachevskaya 2006]
- (1S,2S)-N-[(1S)-1-methyl-2-(4-oxo-1-phenyl-1,3,8-triazaspiro[4.5]dec-8-yl)ethyl]-2-phenylcyclopropanecarboxamide; Homo sapiens [Lavieri 2009]
- (1S,2S)-N-[(1S)-2-[4-(4-fluoro-2-oxo-2,3-dihydro-1H-benzimidazol-1-yl)piperidin-1-yl]-1-methylethyl]-2-phenylcyclopropanecarboxamide; Homo sapiens [Lewis 2009]
- (1S,2S)-N-[(1S)-2-[4-(5-chloro-2-oxo-2,3-dihydro-1H-benzimidazol-1-yl)piperidin-1-yl]-1-methylethyl]-2-phenylcyclopropanecarboxamide; Homo sapiens [Lewis 2009]
- (1S,2S)-N-[(1S)-2-[4-(5-fluoro-2-oxo-2,3-dihydro-1H-benzimidazol-1-yl)piperidin-1-yl]-1-methylethyl]-2-phenylcyclopropanecarboxamide; Homo sapiens [Lewis 2009]
- (1S,2S)-N-[(1S)-2-[4-(6-chloro-2-oxo-2,3-dihydro-1H-benzimidazol-1-yl)piperidin-1-yl]-1-methylethyl]-2-phenylcyclopropanecarboxamide; Homo sapiens [Lewis 2009]
- (1S,2S)-N-[(2S)-1-[4-(5-bromo-2-oxo-2,3-dihydro-1H-benzimidazol-1-yl)piperidin-1-yl]propan-2-yl]-2-phenylcyclopropanecarboxamide; Homo sapiens [Lavieri 2010]
- (1S,2S)-N-[2-(4-oxo-1-phenyl-1,3,8-triazaspiro[4.5]dec-8-yl)ethyl]-2-phenylcyclopropanecarboxamide; Homo sapiens [Lavieri 2009]
- (1S,2S)-N-[2-[4-(2-oxo-2,3-dihydro-1H-benzimidazol-1-yl)piperidin-1-yl]ethyl]-2-phenylcyclopropanecarboxamide; Homo sapiens [Lewis 2009]
- (1S,2S)-N-[2-[4-(5-chloro-2-oxo-2,3-dihydro-1H-benzimidazol-1-yl)piperidin-1-yl]ethyl]-2-phenylcyclopropanecarboxamide; Homo sapiens [Lewis 2009]
- 1,2-bis(2-aminophenoxy)-ethane-N,N,N',N'-tetraacetic acid tetrakis(acetoxymethyl) ester (i.e. BAPTA-AM, chelator of intracellular free calcium, application results in reduction of extracellular pH-induced enzyme activity); Mus musculus [Kato 2007]
- 1-(3,4-difluorophenyl)-1,3,8-triazaspiro[4.5]decan-4-one; Homo sapiens [Lavieri 2010]
- 1-(3-bromophenyl)-1,3,8-triazaspiro[4.5]decan-4-one; Homo sapiens [Lavieri 2010]
- 1-(3-chlorophenyl)-1,3,8-triazaspiro[4.5]decan-4-one; Homo sapiens [Lavieri 2010]
- 1-(3-fluorophenyl)-1,3,8-triazaspiro[4.5]decan-4-one; Homo sapiens [Lavieri 2010]
- 1-(4-chlorophenyl)-1,3,8-triazaspiro[4.5]decan-4-one; Homo sapiens [Lavieri 2010]
- 1-(4-fluorophenyl)-1,3,8-triazaspiro[4.5]decan-4-one; Homo sapiens [Lavieri 2010]
- 1-benzyl-4-[(3,4-difluorophenyl)amino]piperidine-4-carboxamide; Homo sapiens [Lavieri 2010]
- 1-benzyl-4-[(3-bromophenyl)amino]piperidine-4-carboxamide; Homo sapiens [Lavieri 2010]
- 1-benzyl-4-[(3-chlorophenyl)amino]piperidine-4-carboxamide; Homo sapiens [Lavieri 2010]
- 1-benzyl-4-[(3-fluorophenyl)amino]piperidine-4-carboxamide; Homo sapiens [Lavieri 2010]
- 1-benzyl-4-[(4-chlorophenyl)amino]piperidine-4-carboxamide; Homo sapiens [Lavieri 2010]
- 1-benzyl-4-[(4-fluorophenyl)amino]piperidine-4-carboxamide; Homo sapiens [Lavieri 2010]
- 1-benzyl-4-carbonoimidoyl-N-(3,4-difluorophenyl)piperidin-4-amine; Homo sapiens [Lavieri 2010]
- 1-benzyl-4-carbonoimidoyl-N-(3-chlorophenyl)piperidin-4-amine; Homo sapiens [Lavieri 2010]
- 1-benzyl-4-carbonoimidoyl-N-(3-fluorophenyl)piperidin-4-amine; Homo sapiens [Lavieri 2010]
- 1-benzyl-4-carbonoimidoyl-N-(4-chlorophenyl)piperidin-4-amine; Homo sapiens [Lavieri 2010]
- 1-benzyl-4-carbonoimidoyl-N-(4-fluorophenyl)piperidin-4-amine; Homo sapiens [Lavieri 2010]
- 1-benzyl-N-(4-bromophenyl)-4-carbonoimidoylpiperidin-4-amine; Homo sapiens [Lavieri 2010]
- 1-benzylpiperidin-4-one; Homo sapiens [Lavieri 2010]
- 1-butanol; Homo sapiens, Danio rerio, Rattus norvegicus, Mus musculus, Aplysia kurodai [Park 2009, Zeng 2009, Haga 2009, Issuree 2009, Idkowiak-Baldys 2009, Cowell 2009, Kawasaki 2008, Sun 2008]
- 1-butanol (1-butanol inhibits PLD2 and is potent in cancelling ERK1/2 activation); Homo sapiens, Mus musculus [Hamdi 2008]
- 1-butanol (does not causes direct inhibition of TRPC3 channels, but causes blocking of phospholipase D which interferes with retrograde signaling, overview. Neither voltage-gated Ca2+-channels nor Ca2+-activated Cl channels are affected by 1-butanol); Rattus norvegicus [Glitsch 2010]
- 1-butanol (inhibition of enzyme, leading to block of beta-defensin-2 up-regulation by cell wall extract of Fusobacterium nucleatum or phorbol 12-myristate 13-acetate); Homo sapiens [Krisanaprakornkit 2008]
- 1-butanol (inhibitor of enzyme. Pretreatment with 1-butanol suppresses Co2+-induced COX-2 expression and prostaglandin E2 formation); Homo sapiens [Ahn 2006]
- 1-butanol (inhibitor of enzyme. Suppression of enzyme activity results in increased phosphorylation of Smad2 and Smad3 on sites that get phosphorylated by the TGFbeta receptor and positively regulate TGFbeta signaling and in suppression of phosphorylation on sites that are phosphorylated by MAP kinase and negatively regulate TGFbeta signaling. Suppression of enzyme activy also leads to increased expression of the cyclin-dependent kinase inhibitors p21Cip1 and p27Kip1); Homo sapiens [Gadir 2007]
- 1-butanol (inhibits PLD hydrolytic activity); Mus musculus [Yoon 2009]
- 1-butanol (inhibits the mechanically induced increase in phosphatidic acid in skeletal muscle and mechanical activation of signaling by mTOR, i.e. mammalian target of rapamycin); Mus musculus [Hornberger 2006]
- 1-butanol (mediates differential effects on cellular organization and seedling growth, in part through the differential modulation of specific isoforms of phospholipase D. 1-Butanol induces more pronounced modifications in cytoskeletal organization, seedling growth, and cell division at concentrations severalfold higher than N-lauroylethanolamine); Arabidopsis thaliana [Motes 2005]
- 1-butanol (selectively inhibits production of phosphatidic acid); Rattus norvegicus [Komati 2005]
- 1-butanol (treatment of human neutrophils to butan-1-ol significantly dampenes functional responses such as degranualtion, chemotaxis, and oxidative burst); Homo sapiens [Issuree 2009]
- 2'-isopropyl-4'-(trimethylammoniumchloride)-5'-methylphenyl piperidine-1-carboxylate: (75% noncompetitive inhibition at 25 mM; choline analog); Vigna radiata [Herman 1980]
- 2-mercaptoethanol; Streptomyces antibioticus [Shimbo 1993]
- 2-mercaptoethanol (5 mM, 25% inhibition); Streptomyces mobaraensis [Zhou 2018]
- 3,4-difluoro-N-[(1S)-1-methyl-2-(4-oxo-1-phenyl-1,3,8-triazaspiro[4.5]dec-8-yl)ethyl]benzamide; Homo sapiens [Lavieri 2009]
- 3,4-difluoro-N-[(1S)-2-[4-(4-fluoro-2-oxo-2,3-dihydro-1H-benzimidazol-1-yl)piperidin-1-yl]-1-methylethyl]benzamide; Homo sapiens [Lewis 2009]
- 3,4-difluoro-N-[2-[4-(6-fluoro-2-oxo-2,3-dihydro-1H-benzimidazol-1-yl)piperidin-1-yl]ethyl]benzamide; Homo sapiens [Lewis 2009]
- 3-methyl-N-[(1S)-1-methyl-2-(4-oxo-1-phenyl-1,3,8-triazaspiro[4.5]dec-8-yl)ethyl]benzamide; Homo sapiens [Lavieri 2009]
- 30kDA protein factor from bovine brain cytosol (inhibition due to interaction with phosphatidylinositol 4,5-biphosphate); Bos taurus [Kim 1996]
- 4-(4-(2-(3-methoxyphenyl)benzo[b]thiophen-3-yl)phenoxy)-N,N-dimethylethan-1-amine; Homo sapiens, Pseudomonas aeruginosa [Scott 2015]
- 4-amino-3-methoxy-N-[2-(4-oxo-1-phenyl-1,3,8-triazaspiro[4.5]dec-8-yl)ethyl]benzamide; Homo sapiens [Lavieri 2009]
- 4-chloro-N-[(1S)-2-[4-(4-fluoro-2-oxo-2,3-dihydro-1H-benzimidazol-1-yl)piperidin-1-yl]-1-methylethyl]benzamide; Homo sapiens [Lewis 2009]
- 4-chloro-N-[(1S)-2-[4-(5-chloro-2-oxo-2,3-dihydro-1H-benzimidazol-1-yl)piperidin-1-yl]-1-methylethyl]benzamide; Homo sapiens [Lewis 2009]
- 4-chloro-N-[(1S)-2-[4-(5-fluoro-2-oxo-2,3-dihydro-1H-benzimidazol-1-yl)piperidin-1-yl]-1-methylethyl]benzamide; Homo sapiens [Lewis 2009]
- 4-chloro-N-[2-[4-(5-fluoro-2-oxo-2,3-dihydro-1H-benzimidazol-1-yl)piperidin-1-yl]ethyl]benzamide; Homo sapiens [Lewis 2009]
- 4-chloro-N-[2-[4-(6-fluoro-2-oxo-2,3-dihydro-1H-benzimidazol-1-yl)piperidin-1-yl]ethyl]benzamide; Homo sapiens [Lewis 2009]
- 4-fluoro-N-[(1S)-2-[4-(4-fluoro-2-oxo-2,3-dihydro-1H-benzimidazol-1-yl)piperidin-1-yl]-1-methylethyl]benzamide; Homo sapiens [Lewis 2009]
- 4-fluoro-N-[(1S)-2-[4-(5-fluoro-2-oxo-2,3-dihydro-1H-benzimidazol-1-yl)piperidin-1-yl]-1-methylethyl]benzamide; Homo sapiens [Lewis 2009]
- 4-fluoro-N-[2-[1-(3-fluorophenyl)-4-oxo-1,3,8-triazaspiro[4.5]dec-8-yl]ethyl]benzamide; Homo sapiens [Lavieri 2010]
- 4-fluoro-N-[2-[1-(4-fluorophenyl)-4-oxo-1,3,8-triazaspiro[4.5]dec-8-yl]ethyl]benzamide; Homo sapiens [Lavieri 2010]
- 4-fluoro-N-[2-[4-(5-fluoro-2-oxo-2,3-dihydro-1H-benzimidazol-1-yl)piperidin-1-yl]ethyl]benzamide; Homo sapiens [Lewis 2009]
- 5,5'-dimethyl-1,2-bis-(2-aminophenoxy)-ethane-N,N,N',N'-tetraacetic acid (partial); Rattus norvegicus [Ahn 2005]
- 5-[4-acridin-[9-ylamino]phenyl]-5-methyl-3-methylenedihydrofuran-2-one (inhibits the formyl-Met-Leu-Phe-stimulated phospholipase D activity, mainly through the blockade of RhoA activation and degranulation); Rattus norvegicus [Kuan 2005]
- 5-fluoro-N-[2-[1-(3-fluorophenyl)-4-oxo-1,3,8-triazaspiro[4.5]dec-8-yl]ethyl]-1H-indole-2-carboxamide; Homo sapiens [Lavieri 2010]
- 5-fluoro-N-[2-[1-(4-fluorophenyl)-4-oxo-1,3,8-triazaspiro[4.5]dec-8-yl]ethyl]-1H-indole-2-carboxamide; Homo sapiens [Lavieri 2010]
- 6-fluoro-N-[2-[4-(2-oxo-2,3-dihydro-1H-benzimidazol-1-yl)piperidin-1-yl]ethyl]naphthalene-2-carboxamide; Homo sapiens [Lewis 2009]
- 8-(2-aminoethyl)-1-(3,4-difluorophenyl)-1,3,8-triazaspiro[4.5]decan-4-one; Homo sapiens [Lavieri 2010]
- 8-(2-aminoethyl)-1-(3-chlorophenyl)-1,3,8-triazaspiro[4.5]decan-4-one; Homo sapiens [Lavieri 2010]
- 8-(2-aminoethyl)-1-(3-fluorophenyl)-1,3,8-triazaspiro[4.5]decan-4-one; Homo sapiens [Lavieri 2010]
- 8-(2-aminoethyl)-1-(4-bromophenyl)-1,3,8-triazaspiro[4.5]decan-4-one; Homo sapiens [Lavieri 2010]
- 8-(2-aminoethyl)-1-(4-chlorophenyl)-1,3,8-triazaspiro[4.5]decan-4-one; Homo sapiens [Lavieri 2010]
- 8-(2-aminoethyl)-1-(4-fluorophenyl)-1,3,8-triazaspiro[4.5]decan-4-one; Homo sapiens [Lavieri 2010]
- 8-benzyl-1-(3,4-difluorophenyl)-1,3,8-triazaspiro[4.5]decan-4-one; Homo sapiens [Lavieri 2010]
- 8-benzyl-1-(3-bromophenyl)-1,3,8-triazaspiro[4.5]decan-4-one; Homo sapiens [Lavieri 2010]
- 8-benzyl-1-(3-chlorophenyl)-1,3,8-triazaspiro[4.5]decan-4-one; Homo sapiens [Lavieri 2010]
- 8-benzyl-1-(3-fluorophenyl)-1,3,8-triazaspiro[4.5]decan-4-one; Homo sapiens [Lavieri 2010]
- 8-benzyl-1-(4-chlorophenyl)-1,3,8-triazaspiro[4.5]decan-4-one; Homo sapiens [Lavieri 2010]
- 8-benzyl-1-(4-fluorophenyl)-1,3,8-triazaspiro[4.5]decan-4-one; Homo sapiens [Lavieri 2010]
- Ag+ (5 mM, 77% inhibition); Streptomyces mobaraensis [Zhou 2018]
- Ag2+ (in the presence of Triton X-100); Actinomadura sp. [Kokusho 1987]
- Al3+ (2.5 mM, complete loss of both hydrolytic activity and transphosphatidylation); Shewanella sp. [Tsuruta 2007]
- Al3+ (20% inhibition); Streptomyces hachijoensis [Okawa 1974]
- Al3+ (activation of transphosphatidylation); Streptomyces cinnamoneus [Ogino 1999]
- Al3+ (inhibits the phosphatidylinositol-4,5-bisphosphate-dependent isozyme); Nicotiana tabacum [Pejchar 2008]
- Al3+ (stimulates in the absence of Triton X-100); Actinomadura sp. [Kokusho 1987]
- albumin; Arachis hypogaea [Tzur 1972]
- alpha-synuclein; Saccharomyces cerevisiae [Rappley 2009]
- alpha-synuclein (binds to PLD and inhibits its activity, it also markedly depressed the dopamine-induced Na+ current response in vivo); Aplysia kurodai [Kawasaki 2008]
- Ba2+ (1 mM, 15-25% inhibition); Saccharomyces cerevisiae [Tang 2002]
- Ba2+ (complete inhibition); Streptomyces chromofuscus, Glycine max [Imamura 1979, Abousalham 1993]
- butan-1-ol; Oryctolagus cuniculus [Albert 2005]
- C2 ceramide; Oryctolagus cuniculus [Albert 2005]
- Ca2+ (inhibitory above 1 mM); Arabidopsis thaliana [Wang 2001b]
- Ca2+ (inhibitory at 5 mM and 10 mM, substrate dioleoylphosphatidylethanolamine, stimulation at 2.5 mM, substrate dioleoylphosphatidylcholine); Pseudomonas aeruginosa [Spencer 2015]
- Ca2+ (substantial reduction of stability due to salt-induced aggregation); Brassica oleracea [Stumpe 2007]
- calphostin C (the lower affinity first generation inhibitor does not distinguish between isozymes PLD1 and 2); Homo sapiens [Brandenburg 2014]
- Cd2+ (slight stimulation); Streptomyces hachijoensis [Okawa 1974]
- ceramide (inhibits PLD at the catalytic subunit by competing with phosphatidylinositol-4,5-bisphosphate. Ceramide levels are increased coincidentally with reduced PLD activity in senescent cells. Treatment of cells with ceramide results in a dose-dependent decrease in PLD activity and diacylglycerol accumulation); Homo sapiens [Webb 2010]
- Cetylpyridinium chloride; Actinomadura sp., Streptomyces hachijoensis [Kokusho 1987, Okawa 1974]
- cetyltrimethylammonium bromide; Actinomadura sp. [Kokusho 1987]
- Co2+ (1 mM, 50-60% inhibition); Saccharomyces cerevisiae [Tang 2002]
- Co2+ (2.5 mM, complete loss of both hydrolytic activity and transphosphatidylation); Shewanella sp. [Tsuruta 2007]
- Co2+ (complete inhibition); Streptomyces chromofuscus [Imamura 1979]
- Co2+ (slight stimulation); Streptomyces hachijoensis [Okawa 1974]
- CTAB (inhibitory at concentrations at or above that of 1 lysophosphatidylcholine); Brassica oleracea var. capitata [Virto 2000]
- Cu2+ (10 mM, complete inhibition); Rattus norvegicus [Ueda 2001]
- Cu2+ (2.5 mM, complete loss of both hydrolytic activity and transphosphatidylation); Shewanella sp. [Tsuruta 2007]
- Cu2+ (complete inhibition); Glycine max [Abousalham 1993]
- Cu2+ (slight inhibition); Streptomyces hachijoensis [Okawa 1974]
- curcumin (the lower affinity first generation inhibitor does not distinguish between isozymes PLD1 and 2); Homo sapiens [Brandenburg 2014]
- deoxycholic acid (0.45%, 26% residual activity); Streptomyces sp. [Simkhada 2007]
- desketoraloxifene; Homo sapiens, Pseudomonas aeruginosa [Scott 2015]
- dithiobis-(2-nitrobenzoic acid); Glycine max [Abousalham 1993]
- dithiothreitol; Streptomyces antibioticus [Shimbo 1993]
- dithiothreitol (5 mM, 20% inhibition); Streptomyces mobaraensis [Zhou 2018]
- EDTA; Streptomyces chromofuscus, Glycine max [Imamura 1979, Abousalham 1993]
- EDTA (1.5 mM, 30% loss of activity); Brassica juncea [Khatoon 2007]
- EDTA (5 mM, 94% inhibition); Streptomyces mobaraensis [Zhou 2018]
- EDTA (50% inhibition); Streptomyces hachijoensis [Okawa 1974]
- EDTA (complete inhibition); Brassica oleracea [Tanaka 2013]
- EDTA (complete inhibition at 2 mM); Streptomyces tendae [Mander 2009]
- EDTA (slight inhibition); Rattus norvegicus [Taki 1979]
- EGTA (96% inhibition at 5 mM); Citrus sinensis [Witt 1987]
- EGTA (partial); Rattus norvegicus [Ahn 2005]
- ethanol; Homo sapiens [Greco 2009]
- ethanol (inhibition of enzyme, leading to block of beta-defensin-2 up-regulation by cell wall extract of Fusobacterium nucleatum or phorbol 12-myristate 13-acetate); Homo sapiens [Krisanaprakornkit 2008]
- ethanol (inhibits PLD and reduces surface effects, e.g. the increase of PLD mRNA and activity, osteocalcin and osteoprotegerin, and protein kinase C and alkaline phosphatase specific activities, as well as the decrease of cell number); Homo sapiens [Fang 2010]
- ethanol (suppression of PLD-mediated phosphatidic acid formation by alcohol alleviated the growth-promoting effect of PLDepsilon); Arabidopsis thaliana [Hong 2009b]
- Fe2+; Rattus norvegicus [Taki 1981, Taki 1979]
- Fe2+ (10 mM, 91% of initial activity); Acinetobacter radioresistens [Mao 2017]
- Fe2+ (10 mM, complete inhibition); Rattus norvegicus [Ueda 2001]
- Fe2+ (30% inhibition); Streptomyces hachijoensis [Okawa 1974]
- Fe2+ (stimulates in the absence of Triton X-100); Actinomadura sp. [Kokusho 1987]
- Fe3+ (10 mM, complete loss of activity); Acinetobacter radioresistens [Mao 2017]
- Fe3+ (2.5 mM, complete loss of both hydrolytic activity and transphosphatidylation); Shewanella sp. [Tsuruta 2007]
- Fe3+ (30% inhibition); Streptomyces hachijoensis [Okawa 1974]
- Fe3+ (5 mM, 44% inhibition); Streptomyces mobaraensis [Zhou 2018]
- Fe3+ (complete inhibition at 5 mM); Rattus norvegicus [Taki 1981, Taki 1979]
- Fe3+ (stimulates in the absence of Triton X-100); Actinomadura sp. [Kokusho 1987]
- FeSO4 (2 mM, 78% of initial activity); Streptomyces sp. [Simkhada 2007]
- forskolin (inhibits the activating effect of thrombin. Translocation to the plasma membrane of PLD1, but not PLD2, is inhibited); Homo sapiens [Vorland 2008b]
- glucose (suppression of enzyme activity in etiolated seedling); Avena sativa [Kabachevskaya 2006]
- H2O2 (exposure of cells to H2O2 leads to transient increase in activity followed by 90% decrease); Saccharomyces cerevisiae [Tang 2002]
- halopemide; Homo sapiens [Lavieri 2010]
- halopemide (the higher affinity second generation inhibitor does not distinguish between isozymes PLD1 and 2); Homo sapiens [Brandenburg 2014]
- Hg2+ (10 mM, complete inhibition); Rattus norvegicus [Ueda 2001]
- Hg2+ (in the presence of Triton X-100); Actinomadura sp. [Kokusho 1987]
- Inositol (at 0.075 mM in culture medium,reduction of enzyme activity by 30-40%); Saccharomyces cerevisiae [Tang 2002]
- lysophosphatidylcholine; Sus scrofa [Okamura 1994]
- Mg2+; Rattus norvegicus, Glycine max, Bos taurus [Taki 1979, Abousalham 1993, Min 1998, Salvador 1998]
- Mg2+ (10 mM, 78% of initial activity); Acinetobacter radioresistens [Mao 2017]
- Mg2+ (2.5 mM, inhibitory to both hydrolytic activity and transphosphatidylation); Shewanella sp. [Tsuruta 2007]
- Mg2+ (slight stimulation); Streptomyces hachijoensis [Okawa 1974]
- Mg2+ (stimulates in the absence of Triton X-100); Streptomyces chromofuscus [Imamura 1979]
- Mn2+; Rattus norvegicus, Streptomyces chromofuscus, Glycine max [Taki 1979, Imamura 1979, Abousalham 1993]
- Mn2+ (1 mM, 45-55% inhibition); Saccharomyces cerevisiae [Tang 2002]
- Mn2+ (2.5 mM, complete loss of both hydrolytic activity and transphosphatidylation); Shewanella sp. [Tsuruta 2007]
- Mn2+ (slight stimulation); Streptomyces hachijoensis [Okawa 1974]
- Mn2+ (stimulates in the absence of Triton X-100); Actinomadura sp. [Kokusho 1987]
- Mn2+ (substrate specific); Streptomyces cinnamoneus [Ogino 1999]
- Munc-18-1 (2 nM is required for 50% inhibition, inhibits phospholipase D activity by direct interaction in an epidermal growth factor-reversible manner); Homo sapiens [Lee 2004]
- Munc-18-1 (inhibits phospholipase D activity by direct interaction in an epidermal growth factor-reversible manner); Rattus norvegicus [Lee 2004]
- N-(2-(1-(3-fluorophenyl)-4-oxo-1,3,8-triazaspiro[4.5]decan-8-yl)ethyl)-2-naphthamide (an isoform-selective small molecule phospholipase D2 inhibitor); Homo sapiens [Lavieri 2010]
- N-[(1S)-1-methyl-2-(4-oxo-1-phenyl-1,3,8-triazaspiro[4.5]dec-8-yl)ethyl]naphthalene-2-carboxamide; Homo sapiens [Lavieri 2009]
- N-[(1S)-2-[4-(4-fluoro-2-oxo-2,3-dihydro-1H-benzimidazol-1-yl)piperidin-1-yl]-1-methylethyl]naphthalene-2-carboxamide; Homo sapiens [Lewis 2009]
- N-[(1S)-2-[4-(5-bromo-2-oxo-2,3-dihydro-1H-benzimidazol-1-yl)piperidin-1-yl]-1-methylethyl]-3,4-difluorobenzamide; Homo sapiens [Lewis 2009]
- N-[(1S)-2-[4-(5-bromo-2-oxo-2,3-dihydro-1H-benzimidazol-1-yl)piperidin-1-yl]-1-methylethyl]-4-chlorobenzamide; Homo sapiens [Lewis 2009]
- N-[(1S)-2-[4-(5-bromo-2-oxo-2,3-dihydro-1H-benzimidazol-1-yl)piperidin-1-yl]-1-methylethyl]naphthalene-2-carboxamide; Homo sapiens [Lewis 2009]
- N-[(1S)-2-[4-(5-chloro-2-oxo-2,3-dihydro-1H-benzimidazol-1-yl)piperidin-1-yl]-1-methylethyl]-3,4-difluorobenzamide; Homo sapiens [Lewis 2009]
- N-[(1S)-2-[4-(5-chloro-2-oxo-2,3-dihydro-1H-benzimidazol-1-yl)piperidin-1-yl]-1-methylethyl]-4-fluorobenzamide; Homo sapiens [Lewis 2009]
- N-[(1S)-2-[4-(5-chloro-2-oxo-2,3-dihydro-1H-benzimidazol-1-yl)piperidin-1-yl]-1-methylethyl]naphthalene-2-carboxamide; Homo sapiens [Lewis 2009]
- N-[(1S)-2-[4-(6-fluoro-2-oxo-2,3-dihydro-1H-benzimidazol-1-yl)piperidin-1-yl]-1-methylethyl]naphthalene-2-carboxamide; Homo sapiens [Lewis 2009]
- N-[(2S)-1-[4-(5-chloro-2-oxo-2,3-dihydro-1H-benzimidazol-1-yl)piperidin-1-yl]propan-2-yl]naphthalene-2-carboxamide; Homo sapiens [Lavieri 2010]
- N-[2-(4-oxo-1-phenyl-1,3,8-triazaspiro[4.5]dec-8-yl)ethyl]-1,2,3,4-tetrahydronaphthalene-2-carboxamide; Homo sapiens [Lavieri 2009]
- N-[2-(4-oxo-1-phenyl-1,3,8-triazaspiro[4.5]dec-8-yl)ethyl]-1-benzothiophene-2-carboxamide; Homo sapiens [Lavieri 2009]
- N-[2-(4-oxo-1-phenyl-1,3,8-triazaspiro[4.5]dec-8-yl)ethyl]-3-phenylprop-2-ynamide; Homo sapiens [Lavieri 2009]
- N-[2-(4-oxo-1-phenyl-1,3,8-triazaspiro[4.5]dec-8-yl)ethyl]naphthalene-2-carboxamide; Homo sapiens [Lavieri 2009, Lavieri 2010]
- N-[2-(4-oxo-1-phenyl-1,3,8-triazaspiro[4.5]dec-8-yl)ethyl]quinoline-3-carboxamide; Homo sapiens [Lavieri 2009, Lavieri 2010]
- N-[2-(4-oxo-1-phenyl-1,3,8-triazaspiro[4.5]dec-8-yl)ethyl]quinoxaline-2-carboxamide; Homo sapiens [Lavieri 2009]
- N-[2-[1-(3,4-difluorophenyl)-4-oxo-1,3,8-triazaspiro[4.5]dec-8-yl]ethyl]-4-fluorobenzamide; Homo sapiens [Lavieri 2010]
- N-[2-[1-(3,4-difluorophenyl)-4-oxo-1,3,8-triazaspiro[4.5]dec-8-yl]ethyl]-5-fluoro-1H-indole-2-carboxamide; Homo sapiens [Lavieri 2010]
- N-[2-[1-(3,4-difluorophenyl)-4-oxo-1,3,8-triazaspiro[4.5]dec-8-yl]ethyl]naphthalene-2-carboxamide; Homo sapiens [Lavieri 2010]
- N-[2-[1-(3,4-difluorophenyl)-4-oxo-1,3,8-triazaspiro[4.5]dec-8-yl]ethyl]quinoline-3-carboxamide; Homo sapiens [Lavieri 2010]
- N-[2-[1-(3-chlorophenyl)-4-oxo-1,3,8-triazaspiro[4.5]dec-8-yl]ethyl]-4-fluorobenzamide; Homo sapiens [Lavieri 2010]
- N-[2-[1-(3-chlorophenyl)-4-oxo-1,3,8-triazaspiro[4.5]dec-8-yl]ethyl]-5-fluoro-1H-indole-2-carboxamide; Homo sapiens [Lavieri 2010]
- N-[2-[1-(3-chlorophenyl)-4-oxo-1,3,8-triazaspiro[4.5]dec-8-yl]ethyl]naphthalene-2-carboxamide; Homo sapiens [Lavieri 2010]
- N-[2-[1-(3-chlorophenyl)-4-oxo-1,3,8-triazaspiro[4.5]dec-8-yl]ethyl]quinoline-3-carboxamide; Homo sapiens [Lavieri 2010]
- N-[2-[1-(3-fluorophenyl)-4-oxo-1,3,8-triazaspiro[4.5]dec-8-yl]ethyl]naphthalene-2-carboxamide; Homo sapiens [Lavieri 2010]
- N-[2-[1-(3-fluorophenyl)-4-oxo-1,3,8-triazaspiro[4.5]dec-8-yl]ethyl]quinoline-2-carboxamide; Homo sapiens [Lavieri 2010]
- N-[2-[1-(4-bromophenyl)-4-oxo-1,3,8-triazaspiro[4.5]dec-8-yl]ethyl]-4-fluorobenzamide; Homo sapiens [Lavieri 2010]
- N-[2-[1-(4-bromophenyl)-4-oxo-1,3,8-triazaspiro[4.5]dec-8-yl]ethyl]-5-fluoro-1H-indole-2-carboxamide; Homo sapiens [Lavieri 2010]
- N-[2-[1-(4-bromophenyl)-4-oxo-1,3,8-triazaspiro[4.5]dec-8-yl]ethyl]naphthalene-2-carboxamide; Homo sapiens [Lavieri 2010]
- N-[2-[1-(4-bromophenyl)-4-oxo-1,3,8-triazaspiro[4.5]dec-8-yl]ethyl]quinoline-3-carboxamide; Homo sapiens [Lavieri 2010]
- N-[2-[1-(4-chlorophenyl)-4-oxo-1,3,8-triazaspiro[4.5]dec-8-yl]ethyl]-4-fluorobenzamide; Homo sapiens [Lavieri 2010]
- N-[2-[1-(4-chlorophenyl)-4-oxo-1,3,8-triazaspiro[4.5]dec-8-yl]ethyl]-5-fluoro-1H-indole-2-carboxamide; Homo sapiens [Lavieri 2010]
- N-[2-[1-(4-chlorophenyl)-4-oxo-1,3,8-triazaspiro[4.5]dec-8-yl]ethyl]naphthalene-2-carboxamide; Homo sapiens [Lavieri 2010]
- N-[2-[1-(4-chlorophenyl)-4-oxo-1,3,8-triazaspiro[4.5]dec-8-yl]ethyl]quinoline-3-carboxamide; Homo sapiens [Lavieri 2010]
- N-[2-[1-(4-fluorophenyl)-4-oxo-1,3,8-triazaspiro[4.5]dec-8-yl]ethyl]naphthalene-2-carboxamide; Homo sapiens [Lavieri 2010]
- N-[2-[1-(4-fluorophenyl)-4-oxo-1,3,8-triazaspiro[4.5]dec-8-yl]ethyl]quinoline-3-carboxamide; Homo sapiens [Lavieri 2010]
- N-[2-[4-(2-oxo-2,3-dihydro-1H-benzimidazol-1-yl)piperidin-1-yl]ethyl]-3,4-dihydronaphthalene-2-carboxamide; Homo sapiens [Lewis 2009]
- N-[2-[4-(2-oxo-2,3-dihydro-1H-benzimidazol-1-yl)piperidin-1-yl]ethyl]-3-phenylprop-2-ynamide; Homo sapiens [Lewis 2009]
- N-[2-[4-(2-oxo-2,3-dihydro-1H-benzimidazol-1-yl)piperidin-1-yl]ethyl]naphthalene-2-carboxamide; Homo sapiens [Lewis 2009]
- N-[2-[4-(2-oxo-2,3-dihydro-1H-benzimidazol-1-yl)piperidin-1-yl]ethyl]quinoline-3-carboxamide; Homo sapiens [Lewis 2009]
- N-[2-[4-(2-oxo-2,3-dihydro-1H-benzimidazol-1-yl)piperidin-1-yl]ethyl]quinoline-6-carboxamide; Homo sapiens [Lewis 2009]

References:
[Witt 1987] Witt, W.; Yelenosky, G.; Mayer, R.T. Purification of phospholipase D from citrus callus tissue (1987), Arch. Biochem. Biophys., 259, 164-170.
[Kokusho 1987] Kokusho, Y.; Kato, S.; Machida, H.; Iwasaki, S. Purification and properties of phospholipase D from Actinomadura sp.strain no.362 (1987), Agric. Biol. Chem., 51, 2515-2524.
[Taki 1981] Taki, T.; Kanfer, J.N. Phospholipase D from rat brain (1981), Methods Enzymol., 71, 746-750.
[Herman 1980] Herman, E.M.; Chrispeels, M.J. Characteristics and subcellular localization of phosphoplipase D and phosphatidic acid phosphatase in mung bean cotyledons (1980), Plant Physiol., 66, 1001-1007.
[Taki 1979] Taki, T.; Kanfer, J.N. Partial purification and properties of a rat brain phospholipase (1979), J. Biol. Chem., 254, 9761-9765.
[Imamura 1979] Imamura, S.; Horiuti, Y. Purification of Streptomyces chromofuscus phospholipase D by hydrophobic affinity chromatography on palmitoyl cellulose (1979), J. Biochem., 85, 79-95.
[Okawa 1974] Okawa, Y.; Yamaguchi, T. Studies on phospholipases from Streptomyces (1974), J. Biochem., 78, 363-372.
[Tzur 1972] Tzur, R.; Shapiro, B. Purification of phospholipase D from peanuts (1972), Biochim. Biophys. Acta, 280, 290-296.
[Abousalham 1993] Abousalham, A.; Riviere, M.; Teissere, M.; Verger, R. Improved purification and biochemical characterization of phospholipase D from cabbage (1993), Biochim. Biophys. Acta, 1158, 1-7.
[Min 1998] Min, D.S.; Park, S.K.; Exton, J.H. Characterization of a rat brain phospholipase D isozyme (1998), J. Biol. Chem., 273, 7044-7051.
[Okamura 1994] Okamura, S.; Yamashita, S. Purification and characterization of phosphatidylcholine phospholipase D from pig lung (1994), J. Biol. Chem., 269, 31207-31213.
[Kim 1996] Kim, J.H.; Suh, Y.J.; Lee, T.G.; Kim, Y.; Bae, S.S.; Kim, M.J.; Lambeth, J.D.; Suh, P.G.; Ryu, S.H. Inhibition of phospholipase D by a protein factor from bovine brain cytosol. Partial purification and characterization of the inhibition mechanism (1996), J. Biol. Chem., 271, 25213-25219.
[Salvador 1998] Salvador, G.A.; Giusto, N.M. Characterization of phospholipase D activity in bovine photoreceptor membranes (1998), Lipids, 33, 853-860.
[Ogino 1999] Ogino, C.; Negi, Y.; Matsumiya, T.; Nakaoka, K.; Kondo, A.; Kuroda, S.; Tokuyama, S.; Kikkawa, U.; Yamane, T.; Fukuda, H. Purification, characterization, and sequence determination of phospholipase D secreted by Streptoverticillium cinnamoneum (1999), J. Biochem., 125, 263-269.
[Shimbo 1993] Shimbo, K.; Iwasaki,Y.; Yamane, T.; Ina,K. Purification and properties of phospholipase D from Streptomyces antibioticus (1993), Biosci. Biotechnol. Biochem., 57, 1946-1948.
[Ueda 2001] Ueda, N.; Liu, Q.; Yamanaka, K. Marked activation of the N-acylphosphatidylethanolamine-hydrolyzing phosphodiesterase by divalent cations (2001), Biochim. Biophys. Acta, 1532, 121-127.
[Virto 2000] Virto, C.; Svensson, I.; Adlercreutz, P. Hydrolytic and transphosphatidylation activities of phospholipase D from Savoy cabbage towards lysophosphatidylcholine (2000), Chem. Phys. Lipids, 106, 41-51.
[Tang 2002] Tang, X.; Waksman, M.; Ely, Y.; Liscovitch, M. Characterization and regulation of yeast Ca2+-dependent phosphatidylethanolamine-phospholipase D activity (2002), Eur. J. Biochem., 269, 3821-3830.
[Wang 2001b] Wang, C.; Wang, X. A novel phospholipase D of Arabidopsis that is activated by oleic acid and associated with the plasma membrane (2001), Plant Physiol., 127, 1102-1112.
[Kuan 2005] Kuan, Y.H.; Lin, R.H.; Tsao, L.T.; Chen, Y.L.; Tzeng, C.C.; Wang, J.P. Inhibition of phospholipase D activation by CYL-26z in formyl peptide-stimulated neutrophils involves the blockade of RhoA activation (2005), Biochem. Pharmacol., 70, 901-910.
[Ahn 2006] Ahn, B.H.; Min, G.; Bae, Y.S.; Min do, S. Phospholipase D is activated and phosphorylated by casein kinase-II in human U87 astroglioma cells (2006), Exp. Mol. Med., 38, 55-62.
[Lee 2004] Lee, H.Y.; Park, J.B.; Jang, I.H.; Chae, Y.C.; Kim, J.H.; Kim, I.S.; Suh, P.G.; Ryu, S.H. Munc-18-1 inhibits phospholipase D activity by direct interaction in an epidermal growth factor-reversible manner (2004), J. Biol. Chem., 279, 16339-16348.
[Albert 2005] Albert, A.P.; Piper, A.S.; Large, W.A. Role of phospholipase D and diacylglycerol in activating constitutive TRPC-like cation channels in rabbit ear artery myocytes (2005), J. Physiol., 566, 769-780.
[Kabachevskaya 2006] Kabachevskaya, A.M.; Liakhnovich, G.V.; Kisel, M.A.; Volotovski, I.D. Red/far-red light modulates phospholipase D activity in oat seedlings: Relation of enzyme photosensitivity to photosynthesis (2006), J. Plant Physiol., 164, 108-110.
[Ahn 2005] Ahn, E.K.; Lim, O.K.; Nam, H.Y.; Kim, H.J.; Chung, N.; Bae, G.N.; Lim, Y. Silica induced phospholipase D (PLD) activation in Rat2 fibroblasts (2005), J. Toxicol. Public Health, 21, 291-295.
[Komati 2005] Komati, H.; Naro, F.; Mebarek, S.; de Arcangelis, V.; Adamo, S.; Lagarde, M.; Prigent, A.F.; Nemoz, G. Phospholipase D is involved in myogenic differentiation though remodeling of actin cytoskeleton (2005), Mol. Biol. Cell, 16, 1232-1244.
[Hornberger 2006] Hornberger, T.A.; Chu, W.K.; mak, Y.W.; Hsiung, J.W.; Huang, S.A.; Chien, S. The role of phospholipase D and phosphatidic acid in the mechanical activation of mTOR signaling in skeletal muscle (2006), Proc. Natl. Acad. Sci. USA, 103, 4741-4746.
[Motes 2005] Motes, C.M.; Pechter, P.; Yoo, C.M.; Wang, Y.S.; Chapman, K.D.; Blancaflor, E.B. Differential effects of two phospholipase D inhibitors, 1-butanol and N-acylethanolamine, on in vivo cytoskeletal organization and Arabidopsis seedling growth (2005), Protoplasma, 226, 109-123.
[Simkhada 2007] Simkhada, J.R.; Cho, S.S.; Lee, H.J.; Yoo, J.C. Purification and biochemical properties of phospholipase D (PLD57) produced by Streptomyces sp. CS-57 (2007), Arch. Pharm. Res., 30, 1302-1308.
[Tsuruta 2007] Tsuruta, H.; Hayashi, R.; Ohkawa, H.; Ohkatsu, N.; Morimoto, M.; Nishimoto, K.; Santou, S.; Aizono, Y. Characterisitics and gene cloning of phospholipase D of the psychrophile, Shewanella sp. (2007), Biosci. Biotechnol. Biochem., 71, 2534-2542.
[Gadir 2007] Gadir, N.; Lee, E.; Garcia, A.; Toschi, A.; Foster, D.A. Suppression of TGFbeta signaling by phospholipase D (2007), Cell Cycle, 6, 2840-2845.
[Stumpe 2007] Stumpe, S.; Koenig, S.; Ulbrich-Hofmann, R. Insights into the structure of plant alpha-type phospholipase D (2007), FEBS J., 274, 2630-2640.
[Kato 2007] Kato, Y.; Ozawa, S.; Tsukuda, M.; Kubota, E.; Miyazaki, K.; St-Pierre, Y.; Hata, R. Acidic extracellular pH increases calcium influx-triggered phospholipase D activity along with acidic sphingomyelinase activation to induce matrix metalloproteinase-9 expression in mouse metastatic melanoma (2007), FEBS J., 274, 3171-3183.
[Krisanaprakornkit 2008] Krisanaprakornkit, S.; Chotjumlong, P.; Kongtawelert, P.; Reutrakul, V. Involvement of phospholipase D in regulating expression of anti-microbial peptide human beta-defensin-2 (2008), Int. Immunol., 20, 21-29.
[Khatoon 2007] Khatoon, H.; Talat, S.; Younus, H. Identification and partial characterization of a highly active and stable phospholipase D from Brassica juncea seeds (2007), Int. J. Biol. Macromol., 40, 232-236.
[Lewis 2009] Lewis, J.A.; Scott, S.A.; Lavieri, R.; Buck, J.R.; Selvy, P.E.; Stoops, S.L.; Armstrong, M.D.; Brown, H.A.; Lindsley, C.W. Design and synthesis of isoform-selective phospholipase D (PLD) inhibitors. Part I: Impact of alternative halogenated privileged structures for PLD1 specificity (2009), Bioorg. Med. Chem. Lett., 19, 1916-1920.
[Lavieri 2009] Lavieri, R.; Scott, S.A.; Lewis, J.A.; Selvy, P.E.; Armstrong, M.D.; Alex Brown, H.; Lindsley, C.W. Design and synthesis of isoform-selective phospholipase D (PLD) inhibitors. Part II. Identification of the 1,3,8-triazaspiro[4,5]decan-4-one privileged structure that engenders PLD2 selectivity (2009), Bioorg. Med. Chem. Lett., 19, 2240-2243.
[Vorland 2008b] Vorland, M.; Holmsen, H. Phospholipase D activity in human platelets is inhibited by protein kinase A, involving inhibition of phospholipase D1 translocation (2008), Platelets, 19, 300-307.
[Mander 2009] Mander, P.; Simkhada, J.R.; Cho, S.S.; Park, S.J.; Choi, H.S.; Lee, H.C.; Sohng, J.K.; Yoo, J.C. A novel Ca2+-dependent phospholipase D from Streptomyces tendae, possessing only hydrolytic activity (2009), Arch. Pharm. Res., 32, 1461-1467.
[Rappley 2009] Rappley, I.; Gitler, A.D.; Selvy, P.E.; LaVoie, M.J.; Levy, B.D.; Brown, H.A.; Lindquist, S.; Selkoe, D.J. Evidence that alpha-synuclein does not inhibit phospholipase D (2009), Biochemistry, 48, 1077-1083.
[Hamdi 2008] Hamdi, S.M.; Cariven, C.; Coronas, S.; Malet, N.; Chap, H.; Perret, B.; Salles, J.P.; Record, M. Potential role of phospholipase D2 in increasing interleukin-2 production by T-lymphocytes through activation of mitogen-activated protein kinases ERK1/ERK2 (2008), Biochim. Biophys. Acta, 1781, 263-269.
[Park 2009] Park, M.H.; Ahn, B.H.; Hong, Y.K.; Min, D.S. Overexpression of phospholipase D enhances matrix metalloproteinase-2 expression and glioma cell invasion via protein kinase C and protein kinase A/NF-kappaB/Sp1-mediated signaling pathways (2009), Carcinogenesis, 30, 356-365.
[Pejchar 2008] Pejchar, P.; Pleskot, R.; Schwarzerova, K.; Martinec, J.; Valentova, O.; Novotna, Z. Aluminum ions inhibit phospholipase D in a microtubule-dependent manner (2008), Cell Biol. Int., 32, 554-556.
[Greco 2009] Greco, E.; Santucci, M.B.; Quintiliani, G.; Papi, M.; De Spirito, M.; Fraziano, M. CpG oligodeoxynucleotides promote phospholipase D dependent phagolysosome maturation and intracellular mycobacterial killing in M. tuberculosis infected type II alveolar epithelial cells (2009), Cell. Immunol., 259, 1-4.
[Zeng 2009] Zeng, X.X.; Zheng, X.; Xiang, Y.; Cho, H.P.; Jessen, J.R.; Zhong, T.P.; Solnica-Krezel, L.; Brown, H.A. Phospholipase D1 is required for angiogenesis of intersegmental blood vessels in zebrafish (2009), Dev. Biol., 328, 363-376.
[Haga 2009] Haga, Y.; Miwa, N.; Jahangeer, S.; Okada, T.; Nakamura, S. CtBP1/BARS is an activator of phospholipase D1 necessary for agonist-induced macropinocytosis (2009), EMBO J., 28, 1197-1207.
[Issuree 2009] Issuree, P.D.; Pushparaj, P.N.; Pervaiz, S.; Melendez, A.J. Resveratrol attenuates C5a-induced inflammatory responses in vitro and in vivo by inhibiting phospholipase D and sphingosine kinase activities (2009), FASEB J., 23, 2412-2424.
[Glitsch 2010] Glitsch, M.D. Activation of native TRPC3 cation channels by phospholipase D (2010), FASEB J., 24, 318-325.
[Idkowiak-Baldys 2009] Idkowiak-Baldys, J.; Baldys, A.; Raymond, J.R.; Hannun, Y.A. Sustained receptor stimulation leads to sequestration of recycling endosomes in a classical protein kinase C- and phospholipase D-dependent manner (2009), J. Biol. Chem., 284, 22322-22331.
[Fang 2010] Fang, M.; Olivares-Navarrete, R.; Wieland, M.; Cochran, D.L.; Boyan, B.D.; Schwartz, Z. The role of phospholipase D in osteoblast response to titanium surface microstructure (2010), J. Biomed. Mater. Res. A, 93, 897-909.
[Cowell 2009] Cowell, C.F.; Doeppler, H.; Yan, I.K.; Hausser, A.; Umezawa, Y.; Storz, P. Mitochondrial diacylglycerol initiates protein-kinase D1-mediated ROS signaling (2009), J. Cell Sci., 122, 919-928.
[Webb 2010] Webb, L.M.; Arnholt, A.T.; Venable, M.E. Phospholipase D modulation by ceramide in senescence (2010), Mol. Cell. Biochem., 337, 153-158.
[Yoon 2009] Yoon, S.H.; Min, d.o..S.; Bae, Y.S. Over-expression of phospholipase D isozymes down-regulates protein kinase CKII activity via proteasome-dependent CKIIbeta degradation in NIH3T3 cells (2009), Mol. Cells, 27, 299-305.
[Kawasaki 2008] Kawasaki, S.; Watanabe, S.; Kimura, S.; Fujita, R.; Ochiai, J.; Sasaki, K. Regulation of dopamine-induced Na+ current response by small G-protein RhoB or C and phospholipase D in Aplysia neurons (2008), Neurosci. Res., 60, 147-155.
[Hong 2009b] Hong, Y.; Devaiah, S.P.; Bahn, S.C.; Thamasandra, B.N.; Li, M.; Welti, R.; Wang, X. Phospholipase D epsilon and phosphatidic acid enhance Arabidopsis nitrogen signaling and growth (2009), Plant J., 58, 376-387.
[Sun 2008] Sun, Y.; Fang, Y.; Yoon, M.S.; Zhang, C.; Roccio, M.; Zwartkruis, F.J.; Armstrong, M.; Brown, H.A.; Chen, J. Phospholipase D1 is an effector of Rheb in the mTOR pathway (2008), Proc. Natl. Acad. Sci. USA, 105, 8286-8291.
[Lavieri 2010] Lavieri, R.R.; Scott, S.A.; Selvy, P.E.; Kim, K.; Jadhav, S.; Morrison, R.D.; Daniels, J.S.; Brown, H.A.; Lindsley, C.W. Design, synthesis, and biological evaluation of halogenated N-(2-(4-oxo-1-phenyl-1,3,8-triazaspiro[4.5]decan-8-yl)ethyl)benzamides: discovery of an isoform-selective small molecule phospholipase D2 inhibitor (2010), J. Med. Chem., 53, 6706-6719.
[Tanaka 2013] Tanaka, T.; Kida, T.; Imai, H.; Morishige, J.; Yamashita, R.; Matsuoka, H.; Uozumi, S.; Satouchi, K.; Nagano, M.; Tokumura, A. Identification of a sphingolipid-specific phospholipase D activity associated with the generation of phytoceramide-1-phosphate in cabbage leaves (2013), FEBS J., 280, 3797-3809.
[Brandenburg 2014] Brandenburg, L.O.; Pufe, T.; Koch, T. Role of phospholipase d in G-protein coupled receptor function (2014), Membranes, 4, 302-318.
[Scott 2015] Scott, S.; Spencer, C.; OReilly, M.; Brown, K.; Lavieri, R.; Cho, C.; Jung, D.; Larock, R.; Brown, H.; Lindsley, C. Discovery of desketoraloxifene analogues as inhibitors of mammalian, Pseudomonas aeruginosa, and NAPE phospholipase D enzymes (2015), ACS Chem. Biol., 10, 421-432 .
[Spencer 2015] Spencer, C.; Brown, H.A. Biochemical characterization of a Pseudomonas aeruginosa phospholipase D (2015), Biochemistry, 54, 1208-1218 .
[Zhou 2018] Zhou, W.B.; Gong, J.S.; Hou, H.J.; Li, H.; Lu, Z.M.; Xu, H.Y.; Xu, Z.H.; Shi, J.S. Mining of a phospholipase D and its application in enzymatic preparation of phosphatidylserine (2018), Bioengineered, 9, 80-89 .
[Mao 2017] Mao, X.; Liu, Q.; Qiu, Y.; Fan, X.; Han, Q.; Liu, Y.; Zhang, L.; Xue, C. Identification of a novel phospholipase D with high transphosphatidylation activity and its application in synthesis of phosphatidylserine and DHA-phosphatidylserine (2017), J. Biotechnol., 249, 51-58 .